MIBiG BGC0000631: Botrydial, 8,9-epibotrydial, 1-epibotrydial, Dihydrobotrydial and 17 more

Organism: Botrytis cinerea B05.10 (NCBI taxon 332648)
Biosynthetic class: terpene, Sesquiterpene (precursor FPP; synthases BcBot2)
Locus: CP009816.1, positions 2216500-2246000. Evidence linking the locus to the compound: Knock-out studies
Annotation: completeness complete, quality questionable.

Compounds
- Botrydial: C17H26O5, 310.1780 Da; SMILES C[C@@H]1C[C@@H]([C@@H]2[C@]([C@H]1C=O)([C@@](CC2(C)C)(C)C=O)O)OC(=O)C; structure evidence: NMR [doi:10.1021/cb800225v, doi:10.1094/mpmi-18-0602]; database ids npatlas:NPA003924
- 8,9-epibotrydial: C17H26O5, 310.1780 Da; SMILES C[C@@H]1C[C@@H]([C@@H]2[C@@]([C@H]1C=O)([C@](CC2(C)C)(C)C=O)O)OC(=O)C; structure evidence: NMR [doi:10.1016/s0040-4020(99)00032-0]; database ids npatlas:NPA019653
- 1-epibotrydial: C17H26O5, 310.1780 Da; SMILES C[C@@H]1C[C@@H]([C@@H]2[C@]([C@@H]1C=O)([C@@](CC2(C)C)(C)C=O)O)OC(=O)C; structure evidence: NMR [doi:10.1016/s0040-4020(99)00032-0]; database ids npatlas:NPA002813
- Dihydrobotrydial: C17H28O5, 312.1937 Da; SMILES C[C@@H]1C[C@@H]([C@@H]2[C@@]3([C@H]1[C@H](OC[C@]3(CC2(C)C)C)O)O)OC(=O)C; structure evidence: NMR [doi:10.1021/cb800225v]; database ids npatlas:NPA019254
- 10-Oxo-dihydrobotrydial: C17H26O5, 310.1780 Da; SMILES C[C@@H]1C[C@@H]([C@@H]2[C@@]3([C@H]1C(=O)OC[C@]3(CC2(C)C)C)O)OC(=O)C; structure evidence: NMR [doi:10.1021/np020107v]; database ids npatlas:NPA012579
- 10-dehydroxy dihydrobotrydialone: C17H26O5, 310.1780 Da; SMILES C[C@@H]1C[C@@H]([C@@H]2[C@@]3([C@H]1COC(=O)[C@]3(CC2(C)C)C)O)OC(=O)C; structure evidence: NMR [doi:10.1016/0031-9422(95)00643-5]; database ids npatlas:NPA004027
- 10-epi-dihydrobotrydial: C17H28O5, 312.1937 Da; SMILES C[C@@H]1C[C@@H]([C@@H]2[C@@]3([C@H]1[C@@H](OC[C@]3(CC2(C)C)C)O)O)OC(=O)C; structure evidence: NMR [doi:10.1016/0031-9422(95)00643-5]; database ids npatlas:NPA009071
- Botryendial: C17H24O4, 292.1675 Da; SMILES C[C@@H]1C[C@@H]([C@@H]2C(=C1C=O)[C@@](CC2(C)C)(C)C=O)OC(=O)C; structure evidence: NMR [doi:10.1016/0031-9422(95)00643-5]; database ids npatlas:NPA007962
- Botryenalol: C17H26O4, 294.1831 Da; SMILES C[C@@H]1C[C@@H]([C@@H]2C(=C1C=O)[C@@](CC2(C)C)(C)CO)OC(=O)C; structure evidence: NMR [doi:10.1016/0031-9422(95)00643-5]; database ids npatlas:NPA007774
- Botrydienal: C15H20O2, 232.1463 Da; SMILES C[C@@H]1CC=C2C(=C1C=O)[C@@](CC2(C)C)(C)C=O; structure evidence: NMR [doi:10.1016/0031-9422(95)00643-5]; database ids npatlas:NPA012070
- Norbotrydialone acetate: C16H22O4, 278.1518 Da; SMILES C[C@@H]1C[C@@H]([C@@H]2C3=C1C(=O)O[C@@]3(CC2(C)C)C)OC(=O)C; structure evidence: NMR [doi:10.1021/np020107v]; database ids npatlas:NPA019353
- 10-Oxodihydrobotry-1(9),4(5)-diendial: C15H20O2, 232.1463 Da; SMILES C[C@@H]1CC=C2C3=C1C(=O)OC[C@]3(CC2(C)C)C; structure evidence: NMR [doi:10.1021/np020107v]; database ids npatlas:NPA018311
- 10-Oxodehydrodihydrobotrydial: C15H18O2, 230.1307 Da; SMILES CC1=C2C3=C(C=C1)C(C[C@@]3(COC2=O)C)(C)C; structure evidence: NMR [doi:10.1021/np020107v]; database ids npatlas:NPA006396
- Dehydrobotrydienol: C15H22O2, 234.1620 Da; SMILES CC1=C(C2=C(C=C1)C(C[C@]2(C)CO)(C)C)CO; structure evidence: NMR [doi:10.1021/np990252h]; database ids npatlas:NPA006222
- 11-Hydroxydehydrobotrydienol: C15H22O3, 250.1569 Da; SMILES C[C@@]1(CC(C2=C1C(=C(C=C2)CO)CO)(C)C)CO; structure evidence: NMR [doi:10.1021/np990252h]; database ids npatlas:NPA004916
- 12-hydroxydehydrobotrydienol: C15H22O3, 250.1569 Da; SMILES CC1=C(C2=C(C=C1)[C@](C[C@]2(C)CO)(C)CO)CO; structure evidence: NMR [doi:10.1021/cb800225v]; database ids npatlas:NPA017655
- Secobotrytriendiol: C15H24O2, 236.1776 Da; SMILES C/C=C(/CO)\C1=C(C(C[C@]1(C)CO)(C)C)C=C; structure evidence: NMR [doi:10.1021/np990252h]; database ids npatlas:NPA014265
- Secobotrytriene-10,12,15-triol: C15H24O3, 252.1725 Da; SMILES C/C=C(/CO)\C1=C([C@](C[C@]1(C)CO)(C)CO)C=C; structure evidence: NMR [doi:10.1016/s0040-4020(03)01025-1]; database ids npatlas:NPA016650
- Secobotrydiene-3,10,15-triol: C15H26O3, 254.1882 Da; SMILES C/C=C(/CO)\C1=C(C(C[C@]1(C)CO)(C)C)CCO; structure evidence: NMR [doi:10.1016/s0040-4020(03)01025-1]; database ids npatlas:NPA009774
- Secobotrydiene-3,4,10,15-tetraol: C15H26O4, 270.1831 Da; SMILES C/C=C(/CO)\C1=C(C(C[C@]1(C)CO)(C)C)C(CO)O; structure evidence: NMR [doi:10.1016/s0040-4020(03)01025-1]; database ids npatlas:NPA014448
- 4β-Acetoxytetrahydrobotryslactone: C20H30O6, 366.2042 Da; SMILES C[C@@H]1C[C@@H]([C@@H]2C(=C1[C@@H]3C[C@H](C(=O)O3)O)[C@@](CC2(C)C)(C)CO)OC(=O)C; structure evidence: NMR [doi:10.1021/np020107v]; database ids npatlas:NPA002526

Genes, in cluster order
- Bcbot4 (BCIN_12g06370, ATZ56105.1; 526 aa, - strand): cytochrome P450 monooxygenase. predicted role: biosynthetic, additional; domains p450
- Bcbot1 (BCIN_12g06380, ATZ56106.1; 510 aa, - strand): Cytochrome P450 monooxygenase. predicted role: biosynthetic, additional; domains p450
- Bcbot2 (BCIN_12g06390, ATZ56107.1; 399 aa, + strand): "presilphiperfolan-8β-ol synthase". predicted role: biosynthetic; domains Terpene_synth_C
- Bcbot3 (BCIN_12g06400, ATZ56108.1; 567 aa, - strand): cytochrome P450 monooxygenase. predicted role: biosynthetic, additional; domains p450
- Bcbot5 (BCIN_12g06410, ATZ56109.1; 545 aa, + strand): Acetyl transferase. predicted role: biosynthetic, additional; domains Transferase
- Bcbot6 (BCIN_12g06420, ATZ56110.1; 484 aa, + strand): Transcription factor
- Bcbot7 (BCIN_12g06430, ATZ56112.1; 317 aa, + strand): Putative dehydrogenase. predicted role: biosynthetic, additional; domain order PKS_KR

Enzyme order: BcBOT2 -> BcBOT4 -> BcBOT5 -> BcBOT3|BcBOT1 => botrydial [doi:10.1021/acschembio.6b00581]

References: PMID 19035644, PMID 15986930, doi:10.1021/acschembio.6b00581, doi:10.1021/cb800225v, doi:10.1094/mpmi-18-0602, doi:10.1016/s0040-4020(99)00032-0, doi:10.1021/np020107v, doi:10.1016/0031-9422(95)00643-5, doi:10.1021/np990252h, doi:10.1016/s0040-4020(03)01025-1